PPH21 (SGD:S000002292)
GO-CAM causal activity model. Organism: Saccharomyces cerevisiae S288C.

Annotated activities:
- PPH21 acts in regulation of translation [physical interaction: PMID 10329624]
- PPH21 acts in G1/S transition of mitotic cell cycle [genetic interaction: PMID 12518319]
- PPH21 acts in positive regulation of autophagosome assembly [genetic interaction: PMID 27973551]
- PPH21 has protein serine/threonine phosphatase activity [mutant phenotype: PMID 2176150]
Other statements:
- PPH21 (located in cytoplasm) [high throughput direct assay: PMID 22842922]
- PPH21 (located in cytoplasmic stress granule) [high throughput direct assay: PMID 26777405]
- PPH21 (located in nucleus) [high throughput direct assay: PMID 22842922]
- PPH21 (part of protein phosphatase type 2A complex) [direct assay: PMID 17550305]